TRNA-queuosine biosynthesis in Methylocella silvestris (strain DSM 15510 / CIP 108128 / LMG 27833 / NCIMB 13906 / BL2)

Class: tRNA modification

Member: S-adenosylmethionine:tRNA ribosyltransferase-isomerase, gene queA (Msil_3554), UniProt B8EIV1, EC 2.4.99.17
  7-aminomethyl-7-carbaguanosine(34) in tRNA + S-adenosyl-L-methionine = epoxyqueuosine(34) in tRNA + adenine + L-methionine + 2 H(+) [RHEA:32155]
  Location: Cytoplasm
  Evidence for the pathway: by sequence model
Member: NADPH-dependent 7-cyano-7-deazaguanine reductase, gene queF (Msil_0512), UniProt B8EJT0, EC 1.7.1.13
  7-aminomethyl-7-carbaguanine + 2 NADP(+) = 7-cyano-7-carbaguanine + 2 NADPH + 3 H(+) [RHEA:13409]
  Location: Cytoplasm
  Function: Catalyzes the NADPH-dependent reduction of 7-cyano-7-deazaguanine (preQ0) to 7-aminomethyl-7-deazaguanine (preQ1).
  Evidence for the pathway: by sequence model
